Pathway figure: Cell proliferation and negative apoptosis regulation in the uterine leiomyoma
Paper: Dysregulated chaperones associated with cell proliferation and negative apoptosis regulation in the uterine leiomyoma. Blendi Ura, et al. Oncol Lett. 2018 May;15(5):8005-8010. PMC5920642, F3
Automatic matches of the figure's words to Homo sapiens gene names (unchecked): HSPA1A, MAPK1, HSPB1, HSP90AA1, PDIA3, CALR, AKT1, BCL2, VCP, HSPA5, ATF6

Caption: Prediction by STRING database. (A) Chaperones interaction on confidence prediction. (B) Chaperones and key proteins present in (p38 MAPK pathway, VEGF signaling pathway, UPR pathway) on molecular action prediction. For A, line thickness indicates the strength of data support. For B, line shape indicates the predicted mode of action, and colors indicate action types: Green, activation; red, inhibition; blue, binding; purple, catalysis; light blue, phenotype; fuchsia, posttranslational modification; black, reaction; yellow, transcriptional regulation.
